Probable tRNA sulfurtransferase (gene THII, UniProt Q1J7A5, HMDBP12324); also called Sulfur carrier protein ThiS sulfurtransferase, Thiamine biosynthesis protein ThiI, tRNA 4-thiouridine synthase

Organism: Streptococcus pyogenes MGAS10750
EC: 2.8.1.4
Specific function: Catalyzes the ATP-dependent transfer of a sulfur to tRNA to produce 4-thiouridine in position 8 of tRNAs, which functions as a near-UV photosensor. Also catalyzes the transfer of sulfur to the sulfur carrier protein ThiS, forming ThiS-thiocarboxylate. This is a step in the synthesis of thiazole, in the thiamine biosynthesis pathway. The sulfur is donated as persulfide by IscS.
Domains: ThiI (PF02568), THUMP (PF02926)

Associated metabolites
4-Thiouridine

Pathways
Biosynthesis of cofactors (map01240); Sulfur relay system (map04122); thiamine diphosphate biosynthesis; Thiamine metabolism (map00730)

Gene Ontology
Biological process: tRNA thio-modification; thiamine diphosphate biosynthetic process; thiamine biosynthetic process
Cellular component: cytoplasm
Molecular function: ATP binding; tRNA binding; tRNA adenylyltransferase activity; sulfurtransferase activity

References
PMID 16636287